Text mining of the figure suggests these Homo sapiens genes: JAK1, JAK2, STAT1, STAT2, CD4, IFNR

Caption: Schematic view of the role of αvβ3-int in PD-L1 expression and antitumor immunity. αvβ3-int regulates PD-L1 expression through the IFNR pathway (A) and affects local and systemic antitumor immunity (B). The depletion of αvβ3-int or its block decreases the IFN-induced STAT1 phosphorylation. This regulation occurs through the β3 C tail. In β3-int–depleted cells, the reduced P-STAT1 negatively regulates IFN-stimulated gene transcription and results in low PD-L1 expression. αvβ3-int block negatively regulates PD-L1 also in murine tumor cells, in vitro and in vivo. Integrin inhibition in cancer cells results in local PD-L1 decrease and in the reduction in the primary tumor growth (C). Integrin inhibition in the primary tumor elicits an abscopal immunotherapeutic effect, resulting in the protection from a challenge tumor (C). Hallmarks of this acquired protection in the challenge tumor are highly reduced tumor growth, an increase in CD4+ and CD8+ lymphocyte infiltration, and high intratumoral IFNγ. The acquired systemic anti-B16 cell immunity is indicated by splenocytes’ memory reactivity against B16 cells and by serum antibodies to B16 cells.
Paper: αvβ3-integrin regulates PD-L1 expression and is involved in cancer immune evasion. Andrea Vannini, et al. Proc Natl Acad Sci U S A. 2019 Oct 1;116(40):20141-20150. PMC6778255, Fig. 8
Pathway figure: Schematic view of the role of AvB3-int in PD-L1 expression and antitumor immunity
